Receptor: Amhr2+Acvr1
Organism: Mus musculus

Ligands in cell-cell communication lists:
Amh (Anti-Muellerian hormone): listed by CellChatDB v2; AMH signalling; secreted signaling; KEGG: mmu04060